Regulated entity: Fibrosis
Type: phenotype
Organism: Homo sapiens
Identifier: SIGNOR-PH90

Curated causal relations that act on it:
AGTR1 (Type-1 angiotensin II receptor) up-regulates Fibrosis (phenotype) (indirect).
  Evidence (PMID 32201502; Homo sapiens): Ang II binding to AT1 receptors has been implicated in inflammatory responses. Activation of this Ang II–AT1 receptor-dependent pathway is widely accepted to lead to organ damage and fibrosis.

AKT1 (RAC-alpha serine/threonine-protein kinase) up-regulates Fibrosis (phenotype) (indirect).
  Evidence (PMID 18483217; Homo sapiens): PDGF signaling has been implicated in several fibrotic conditions and is assumed to play a role in driving proliferation of cells with a myofibroblast phenotype.

ERK1/2 (protein family: MAPK3, MAPK1) up-regulates Fibrosis (phenotype) (indirect).
  Evidence (PMID 18483217; Homo sapiens): PDGF signaling has been implicated in several fibrotic conditions and is assumed to play a role in driving proliferation of cells with a myofibroblast phenotype.

JAK1/STAT1/STAT3 (complex: JAK1, STAT1/STAT3) up-regulates Fibrosis (phenotype) (indirect).
  Evidence (PMID 30029643; Homo sapiens): Taken together, our data show IL-15 can enhance the collagen deposition in vivo after muscle damage and this process can be prevented by blocking Jak-STAT pathway.

NfKb-p65/p50 (complex: NFKB1, RELA) up-regulates Fibrosis (phenotype) (indirect).
  Evidence (PMID 24168260; Homo sapiens): NF-κB, which can be activated by mitogen-activated protein kinases (MAPKs) (12), is responsible for the transcription of inflammatory factors and profibrotic cytokines, which promote an inflammatory response and fibrosis

SERPINE1 (Plasminogen activator inhibitor 1) up-regulates Fibrosis (phenotype) (indirect).
  Evidence (PMID 29474926; Homo sapiens): Plasminogen activator inhibitor-1 (PAI-1) formed in the injured alveolar epithelium also contributes to pulmonary fibrosis in a manner that involves vitronectin binding.

SMAD2/SMAD4 (complex: SMAD4, SMAD2) up-regulates Fibrosis (phenotype) (indirect).
  Evidence (PMID 30017632; Homo sapiens): Smad4 interacted withSmad2/3 and participated in the transcription of downstream pro-fi-brotic target genes

SMAD3 (SMAD family member 3) up-regulates Fibrosis (phenotype) (indirect).
  Evidence (PMID 30017632; Homo sapiens): Transforming growth factor-β1 (TGF-β1) is considered as a crucial mediator in tissue fibrosis and causes tissue scarring largely by activating its downstream small mother against decapentaplegic (Smad) signaling. Different TGF-β signalings play different roles in fibrogenesis. TGF-β1 directly activates Smad signaling which triggers pro-fibrotic gene overexpression. Excessive studies have demonstrated that dysregulation of TGF-β1/Smad pathway was an important pathogenic mechanism in tissue fibrosis. Smad2 and Smad3 are the two major downstream regulator that promote TGF-β1-mediated tissue fibrosis, while Smad7 serves as a negative feedback regulator of TGF-β1/Smad pathway thereby protects against TGF-β1-mediated fibrosis.

SMAD3/SMAD4 (complex: SMAD3, SMAD4) up-regulates Fibrosis (phenotype) (indirect).
  Evidence (PMID 24877152; Homo sapiens): Conversely, a reduced amount of IGF-1R diminished the levels of P-AKT, allowing dissociation and nuclear translocation of Smad3 and enhancement of the TGFβ1 signaling pathway and fibrosis
  Evidence (PMID 30017632; Homo sapiens): Smad4 interacted withSmad2/3 and participated in the transcription of downstream pro-fi-brotic target genes

STAT3 (Signal transducer and activator of transcription 3) up-regulates Fibrosis (phenotype) (indirect).
  Evidence (PMID 30029643; Homo sapiens): Taken together, our data show IL-15 can enhance the collagen deposition in vivo after muscle damage and this process can be prevented by blocking Jak-STAT pathway.

MAPK14 (Mitogen-activated protein kinase 14) up-regulates Fibrosis (phenotype) by transcriptional regulation (indirect).
  Evidence (PMID 11904165; Rattus norvegicus): These data indicate that TGF-beta1-induced p38 activation is involved in TGF-beta1-stimulated collagen synthesis.

MFGE8 (Lactadherin) down-regulates Fibrosis (phenotype) (indirect).
  Evidence (PMID 31958465; Rattus norvegicus): We demonstrated that Milk fat globule-EGF factor8 (MFGE8) is protective against Ang-II-induced atrial fibrosis and atrial fibrillation. In vitro, silencing of MFGE8 by small interfering RNA significantly increased Ang-II-induced atrial fibrosis, whereas administration of recombinant human MFGE8 (rhMFGE8) attenuated the atrial fibrosis.

MRGPRD (Mas-related G protein-coupled receptor member D) down-regulates Fibrosis (phenotype) (indirect).
  Evidence (PMID 23446738; Rattus norvegicus): Alamandine produces several physiological actions that resemble those produced by angiotensin-(1-7), including vasodilation, antifibrosis, antihypertensive, and central effects. Interestingly, our data reveal that its actions are independent of the known vasodilator receptors of the RAS, Mas, and angiotensin II type 2 receptor. Rather, we demonstrate that alamandine acts through the Mas-related G-protein-coupled receptor, member D.

SMAD7 (SMAD family member 7) down-regulates Fibrosis (phenotype) (indirect).
  Evidence (PMID 30017632; Homo sapiens): Transforming growth factor-β1 (TGF-β1) is considered as a crucial mediator in tissue fibrosis and causes tissue scarring largely by activating its downstream small mother against decapentaplegic (Smad) signaling. Different TGF-β signalings play different roles in fibrogenesis. TGF-β1 directly activates Smad signaling which triggers pro-fibrotic gene overexpression. Excessive studies have demonstrated that dysregulation of TGF-β1/Smad pathway was an important pathogenic mechanism in tissue fibrosis. Smad2 and Smad3 are the two major downstream regulator that promote TGF-β1-mediated tissue fibrosis, while Smad7 serves as a negative feedback regulator of TGF-β1/Smad pathway thereby protects against TGF-β1-mediated fibrosis.